EC 2.5.1.104: N1-aminopropylagmatine synthase (BRENDA)
Reaction: S-adenosyl 3-(methylsulfanyl)propylamine + agmatine = S-methyl-5'-thioadenosine + N1-(3-aminopropyl)agmatine
Class: Transferases > Transferring alkyl or aryl groups, other than methyl groups > Transferring alkyl or aryl groups, other than methyl groups (only sub-subclass identified to date)
Synonyms: ACAPT, agmatine aminopropyltransferase, agmatine/cadaverine aminopropyl transferase, PF0127, SpeE, TAAPT, TK0147 protein, triamine/agmatine aminopropyltransferase
BRENDA pathways: polyamine pathway
KEGG pathways: Arginine and proline metabolism; Cysteine and methionine metabolism; Glutathione metabolism
MetaCyc pathways: aminopropylcadaverine biosynthesis; long-chain polyamine biosynthesis; spermidine biosynthesis I; spermidine biosynthesis III; spermine biosynthesis; superpathway of polyamine biosynthesis II

Cacciapuoti, G.; Porcelli, M.; Moretti, M.A.; Sorrentino, F.; Concilio, L.; Zappia, V.; Liu, Z.J.; Tempel, W.; Schubot, F.; Rose, J.P.; Wang, B.C.; Brereton, P.S.; Jenney, F.E.; Adams, M.W. The first agmatine/cadaverine aminopropyl transferase: biochemical and structural characterization of an enzyme involved in polyamine biosynthesis in the hyperthermophilic archaeon Pyrococcus furiosus (2007), J. Bacteriol., 189, 6057-6067.
Organisms: Pyrococcus furiosus
Protein: speE (Q8U4G1)
Natural substrates and products: S-adenosyl 3-(methylthio)propylamine + agmatine -> 5'-S-methyl-5'-thioadenosine + N1-aminopropylagmatine (agmatine is the physiological substrate in the constitutive synthesis of spermidine, while cadaverine acts as an aminopropyl acceptor under stress conditions when an active and rapid synthesis of N-(3-aminopropyl)cadaverine could be required); S-adenosyl 3-(methylthio)propylamine + cadaverine -> 5'-S-methyl-5'-thioadenosine + N-(3-aminopropyl)cadaverine (agmatine is the physiological substrate in the constitutive synthesis of spermidine, while cadaverine acts as an aminopropyl acceptor under stress conditions when an active and rapid synthesis of N-(3-aminopropyl)cadaverine could be required)
Substrates and products: S-adenosyl 3-(methylthio)propylamine + agmatine -> 5'-S-methyl-5'-thioadenosine + N1-aminopropylagmatine (4.9% of the activity compared to cadaverine); S-adenosyl 3-(methylthio)propylamine + cadaverine -> 5'-S-methyl-5'-thioadenosine + N-(3-aminopropyl)cadaverine; S-adenosyl 3-(methylthio)propylamine + propane-1,3-diamine -> 5'-S-methyl-5'-thioadenosine + bis(3-aminopropyl)amine (2.9% of the activity compared to cadaverine); S-adenosyl 3-(methylthio)propylamine + putrescine -> 5'-S-methyl-5'-thioadenosine + spermidine (8.7% of the activity compared to cadaverine); S-adenosyl 3-(methylthio)propylamine + spermidine -> 5'-S-methyl-5'-thioadenosine + spermine (0.8% of the activity compared to cadaverine)
KM: 0.0076 mM for agmatine (pH 7.4, 70°C); 1.88 mM for propane-1,3-diamine (pH 7.4, 70°C); 3.77 mM for cadaverine (pH 7.4, 70°C); 7.7 mM for putrescine (pH 7.4, 70°C)
kcat: 0.06 s-1 for propane-1,3-diamine (pH 7.4, 70°C); 0.1 s-1 for agmatine (pH 7.4, 70°C); 0.18 s-1 for putrescine (pH 7.4, 70°C); 2.09 s-1 for cadaverine (pH 7.4, 70°C)
kcat/KM: 0.023 mM-1 s-1 for putrescine (pH 7.4, 70°C); 0.032 mM-1 s-1 for propane-1,3-diamine (pH 7.4, 70°C); 0.55 mM-1 s-1 for cadaverine (pH 7.4, 70°C); 13.4 mM-1 s-1 for agmatine (pH 7.4, 70°C)
Subunits: homodimer (2 * 32600, SDS-PAGE); homodimer (2 * 32334, calculated from sequence)
Molecular weight: 32334 Da (2 * 32334, calculated from sequence); 32600 Da (2 * 32600, SDS-PAGE); 65000 Da (gel filtration)
pH optimum: 7.4 (assay at)
Temperature optimum: 70 °C (assay at); 90 °C
Temperature range: 70-103 °C (70°C: about 50% of maximal activity, 103°C: about 50% of maximal activity)
Thermal stability: 108 °C (transition temperature); 112 °C (transition temperature in presence of 5 mM cadaverine)
Crystal structure: sitting drop vapor diffusion method, 1.8 A resolution
Cloning: expression in Escherichia coli
Names used: ACAPT; agmatine/cadaverine aminopropyl transferase; PF0127

Morimoto, N.; Fukuda, W.; Nakajima, N.; Masuda, T.; Terui, Y.; Kanai, T.; Oshima, T.; Imanaka, T.; Fujiwara, S. Dual biosynthesis pathway for longer-chain polyamines in the hyperthermophilic archaeon Thermococcus kodakarensis (2010), J. Bacteriol., 192, 4991-5001.
Organisms: Thermococcus kodakarensis
Protein: speE (Q5JFG9)
Natural substrates and products: S-adenosyl 3-(methylthio)propylamine + agmatine -> 5'-S-methyl-5'-thioadenosine + N1-aminopropylagamatine (the enzyme is involved in polyamine biosynthesis)
Substrates and products: S-adenosyl 3-(methylthio)propylamine + agmatine -> 5'-S-methyl-5'-thioadenosine + N1-aminopropylagmatine; S-adenosyl 3-(methylthio)propylamine + cadaverine -> 5'-S-methyl-5'-thioadenosine + N-(3-aminopropyl)cadaverine; S-adenosyl 3-(methylthio)propylamine + putrescine -> 5'-S-methyl-5'-thioadenosine + spermidine
KM: 0.012 mM for agmatine (pH 9.0, 70°C); 0.0807 mM for cadaverine (pH 9.0, 70°C); 1.053 mM for putrescine (pH 9.0, 70°C)
kcat: 0.02 s-1 for cadaverine (pH 9.0, 70°C); 0.28 s-1 for agmatine (pH 9.0, 70°C); 0.3 s-1 for putrescine (pH 9.0, 70°C)
kcat/KM: 0.29 mM-1 s-1 for putrescine (pH 9.0, 70°C); 0.29 mM-1 s-1 for cadaverine (pH 9.0, 70°C); 22.5 mM-1 s-1 for agmatine (pH 9.0, 70°C)
pH optimum: 9 (assay at)
Temperature optimum: 70 °C (assay at)
Cloning: expression in Escherichia coli
Names used: TK0147 protein

Ohnuma, M.; Terui, Y.; Tamakoshi, M.; Mitome, H.; Niitsu, M.; Samejima, K.; Kawashima, E.; Oshima, T. N1-aminopropylagmatine, a new polyamine produced as a key intermediate in polyamine biosynthesis of an extreme thermophile, Thermus thermophilus (2005), J. Biol. Chem., 280, 30073-30082.
Organisms: Thermus thermophilus
Protein: speE (Q5SK28)
Natural substrates and products: S-adenosyl 3-(methylthio)propylamine + agmatine -> 5'-S-methyl-5'-thioadenosine + N1-aminopropylagmatine (the enzyme is involved in polyamine biosynthesis)
Substrates and products: S-adenosyl 3-(methylthio)propylamine + agmatine -> 5'-S-methyl-5'-thioadenosine + N1-aminopropylagmatine
KM: 0.77 mM for agmatine (pH 9.0, 37°C)
kcat: 0.37 s-1 for agmatine (pH 9.0, 37°C)
kcat/KM: 480 mM-1 s-1 for agmatine (pH 9.0, 37°C)
Specific activity: 2.4 µmol/min/mg (pH 8.5, 60°C)
Subunits: x * 32500, SDS-PAGE
Molecular weight: 32500 Da (x * 32500, SDS-PAGE)
pH optimum: 9 (assay at)
Temperature optimum: 37 °C (assay at)
Cloning: expression in Escherichia coli
Names used: agmatine aminopropyltransferase; SpeE

Ohnuma, M.; Ganbe, T.; Terui, Y.; Niitsu, M.; Sato, T.; Tanaka, N.; Tamakoshi, M.; Samejima, K.; Kumasaka, T.; Oshima, T. Crystal structures and enzymatic properties of a triamine/agmatine aminopropyltransferase from Thermus thermophilus (2011), J. Mol. Biol., 408, 971-986.
Organisms: Thermus thermophilus
Protein: speE (Q5SK28)
Substrates and products: only faint activities (less than 10% of spermidine) are detected for diaminopropane [NH2(CH2)3NH2], putrescine, spermine, and caldopentamine; S-adenosyl 3-(methylthio)propylamine + agmatine -> S-methyl-5'-thioadenosine + N1-aminopropylagmatine; S-adenosyl 3-(methylthio)propylamine + homospermidine -> S-methyl-5'-thioadenosine + ? (low activity); S-adenosyl 3-(methylthio)propylamine + N,N'-bis(3-aminopropyl)-1,3-propanediamine -> S-methyl-5'-thioadenosine + ? (i.e. thermine. Low activity); S-adenosyl 3-(methylthio)propylamine + norspermidine -> S-methyl-5'-thioadenosine + N,N'-bis(3-aminopropyl)-1,3-propanediamine (product: i.e. thermine); S-adenosyl 3-(methylthio)propylamine + spermidine -> S-methyl-5'-thioadenosine + spermine (product: no formation of thermospermine (i.e. 1,12-diamino-4,8-diazadodecane)); S-adenosyl 3-(methylthio)propylamine + tris(3-aminopropyl)amine -> S-methyl-5'-thioadenosine + N4-aminopropylthermine (i.e. mitsubishine. Low activity. No formation of tetrakis(3-aminopropyl)ammonium)
KM: 0.00173 mM for spermidine (pH 9.0, 37°C); 0.57 mM for norspermidine (pH 9.0, 37°C); 0.77 mM for agmatine (pH 9.0, 37°C); 1.64 mM for S-adenosyl 3-(methylthio)propylamine (pH 9.0, 37°C); 38.31 mM for tris(3-aminopropyl)amine (pH 9.0, 37°C)
kcat: 0.29 s-1 for tris(3-aminopropyl)amine (pH 9.0, 37°C); 0.37 s-1 for agmatine (pH 9.0, 37°C); 0.53 s-1 for norspermidine (pH 9.0, 37°C); 0.65 s-1 for spermidine (pH 9.0, 37°C); 0.73 s-1 for S-adenosyl 3-(methylthio)propylamine (pH 9.0, 37°C)
kcat/KM: 7.6 mM-1 s-1 for tris(3-aminopropyl)amine (pH 9.0, 37°C); 375 mM-1 s-1 for spermidine (pH 9.0, 37°C); 450 mM-1 s-1 for S-adenosyl 3-(methylthio)propylamine (pH 9.0, 37°C); 480 mM-1 s-1 for agmatine (pH 9.0, 37°C); 920 mM-1 s-1 for norspermidine (pH 9.0, 37°C)
Subunits: homotetramer (4 * 36006, calculated from sequence)
Molecular weight: 36006 Da (4 * 36006, calculated from sequence); 130000 Da (gel filtration)
pH optimum: 8.5 (at 60°C); 9 (assay at); 9.5 (at 37°C)
Temperature optimum: 37 °C (assay at)
pH stability: 10 (stable around pH 10.0 at room temperature)
Crystal structure: hanging-drop vapor diffusion method
Cloning: expression in Escherichia coli
Names used: SpeE; TAAPT; triamine/agmatine aminopropyltransferase